Dietary Fats (part 20 of 22)
Rattus norvegicus, Comparative Toxicogenomics Database, MeSH D004041

- [Margarine results in decreased response to lipid] which results in decreased susceptibility to Dietary Fats, in Liver (PMID 24450870)
- [Margarine results in decreased response to lipid] which results in decreased susceptibility to Dietary Fats, in Adipose Tissue, White (PMID 24450870)
- [Margarine results in decreased response to lipid] which results in decreased susceptibility to Dietary Fats, in Hypothalamus (PMID 23038630)
- [bisphenol A results in increased response to nutrient] which results in increased susceptibility to Dietary Fats, in Cardiovascular System (PMID 31489946)
- Dietary Fats results in increased response to organic substance, in Pancreas (PMID 26873426)
- [Dietary Fats results in increased response to organic substance] which results in increased susceptibility to Ceruletide, in Pancreas (PMID 26873426)
- Acetylcysteine inhibits the reaction [Dietary Fats results in increased response to oxidative stress], in Hepatocytes (PMID 17876880)
- Dietary Fats affects response to oxidative stress, in Liver (PMID 22327056)
- [Dietary Fats co-treated with Sucrose] results in increased response to oxidative stress, in Adipose Tissue (PMID 30461321)
- Dietary Fats results in increased response to oxidative stress, in Cerebellum (PMID 15936064)
- Dietary Fats results in increased response to oxidative stress, in Cerebral Cortex (PMID 15936064)
- Dietary Fats results in increased response to oxidative stress, in Hepatocytes (PMID 17876880)
- gamma-sitosterol inhibits the reaction [[Dietary Fats co-treated with Sucrose] results in increased response to oxidative stress], in Adipose Tissue (PMID 30461321)
- [haloperidol decanoate co-treated with Dietary Fats] results in increased response to oxidative stress, in Corpus Striatum (PMID 15936064)
- [haloperidol decanoate co-treated with Dietary Fats] results in increased response to oxidative stress, in Substantia Nigra (PMID 15936064)
- Thioctic Acid inhibits the reaction [Dietary Fats affects response to oxidative stress], in Liver (PMID 22327056)
- Dietary Fats results in increased response to xenobiotic stimulus, in Hepatocytes, Cells, Cultured (PMID 26616219)
- Dietary Fats results in increased response to xenobiotic stimulus, in Liver (PMID 28300557)
- Dietary Fats results in increased response to xenobiotic stimulus, in Testis (PMID 28300557)
- [Dietary Fats results in increased response to xenobiotic stimulus] which results in increased susceptibility to 2,2',4,4'-tetrabromodiphenyl ether, in Liver (PMID 28300557)
- [Dietary Fats results in increased response to xenobiotic stimulus] which results in increased susceptibility to 2,2',4,4'-tetrabromodiphenyl ether, in Testis (PMID 28300557)
- [Dietary Fats results in increased response to xenobiotic stimulus] which results in increased susceptibility to Atorvastatin, in Hepatocytes, Cells, Cultured (PMID 26616219)
- [Dietary Fats results in increased response to xenobiotic stimulus] which results in increased susceptibility to Pregnenolone Carbonitrile, in Hepatocytes, Cells, Cultured (PMID 26616219)
- Canagliflozin inhibits the reaction [[Streptozocin co-treated with Dietary Fats] results in decreased serotonin biosynthetic process], in Brain (PMID 27566243)
- Dietary Fats results in increased serotonin biosynthetic process, in Liver (PMID 27133527)
- Metformin inhibits the reaction [[Streptozocin co-treated with Dietary Fats] results in decreased serotonin biosynthetic process], in Brain (PMID 27566243)
- [Streptozocin co-treated with Dietary Fats] results in decreased serotonin biosynthetic process, in Brain (PMID 27566243)
- Dietary Fats results in increased serotonin metabolic process, in Neocortex (PMID 19616088)
- Dietary Fats results in increased serotonin metabolic process, in Hippocampus (PMID 19616088)
- Dietary Fats results in increased serotonin metabolic process, in Corpus Striatum (PMID 19616088)
- Dietary Fats results in increased serotonin metabolic process, in Brain Stem (PMID 19616088)
- Dietary Fats results in increased serotonin metabolic process, in Mesencephalon (PMID 19616088)
- [Dietary Fats results in increased serotonin metabolic process] which results in decreased abundance of Serotonin, in Mesencephalon (PMID 19616088)
- [Dietary Fats co-treated with Streptozocin] inhibits the reaction [Ovalbumin results in increased smooth muscle contraction], in Lung (PMID 36547818)
- Metformin promotes the reaction [[Dietary Fats co-treated with Streptozocin] inhibits the reaction [Ovalbumin results in increased smooth muscle contraction]], in Lung (PMID 36547818)
- bisacurone inhibits the reaction [[[Dietary Sugars co-treated with Dietary Fats co-treated with Streptozocin] affects sodium ion homeostasis] which results in decreased abundance of Potassium], in Serum (PMID 36510688)
- bisacurone inhibits the reaction [[[Dietary Sugars co-treated with Dietary Fats co-treated with Streptozocin] affects sodium ion homeostasis] which results in decreased abundance of Sodium], in Serum (PMID 36510688)
- [Dichlorodiphenyl Dichloroethylene co-treated with Dietary Fats] results in decreased sodium ion homeostasis, in Urine (PMID 28572628)
- [[Dichlorodiphenyl Dichloroethylene co-treated with Dietary Fats] results in decreased sodium ion homeostasis] which results in decreased abundance of Sodium, in Urine (PMID 28572628)
- Dietary Fats promotes the reaction [[Permethrin affects sodium ion homeostasis] which results in decreased abundance of Sodium], in Plasma (PMID 34224971)
- [Dietary Sugars co-treated with Dietary Fats co-treated with Streptozocin] affects sodium ion homeostasis, in Serum (PMID 36510688)
- [[Dietary Sugars co-treated with Dietary Fats co-treated with Streptozocin] affects sodium ion homeostasis] which results in decreased abundance of Potassium, in Serum (PMID 36510688)
- [[Dietary Sugars co-treated with Dietary Fats co-treated with Streptozocin] affects sodium ion homeostasis] which results in decreased abundance of Sodium, in Serum (PMID 36510688)
- Glyburide inhibits the reaction [[[Dietary Sugars co-treated with Dietary Fats co-treated with Streptozocin] affects sodium ion homeostasis] which results in decreased abundance of Potassium], in Serum (PMID 36510688)
- Glyburide inhibits the reaction [[[Dietary Sugars co-treated with Dietary Fats co-treated with Streptozocin] affects sodium ion homeostasis] which results in decreased abundance of Sodium], in Serum (PMID 36510688)
- [Dietary Fats co-treated with bisphenol A] affects spermatogenesis, in Spermatozoa (PMID 34684636)
- Dietary Fats promotes the reaction [2,2',4,4'-tetrabromodiphenyl ether results in decreased spermatogenesis], in Epididymis (PMID 28300557)
- Dietary Fats results in decreased spermatogenesis, in Epididymis (PMID 28300557)
- Dietary Fats results in decreased spermatogenesis, in Seminiferous Tubules (PMID 32450208)
- Orlistat inhibits the reaction [Dietary Fats results in decreased spermatogenesis], in Seminiferous Tubules (PMID 32450208)
- chebulagic acid inhibits the reaction [[Streptozocin co-treated with Dietary Fats] results in decreased starch synthase activity], in Liver (PMID 34470562)
- [Streptozocin co-treated with Dietary Fats] results in decreased starch synthase activity, in Liver (PMID 34470562)
- Dietary Fats results in decreased succinate dehydrogenase (ubiquinone) activity, in Liver, Mitochondria (PMID 36989710)
- Dietary Fats results in increased superoxide anion generation, in Myocardium (PMID 23551926)
- Dietary Fats results in increased superoxide anion generation, in Aorta (PMID 23551926)
- Fish Oils inhibits the reaction [Dietary Fats results in increased superoxide anion generation], in Myocardium (PMID 23551926)
- Fish Oils inhibits the reaction [Dietary Fats results in increased superoxide anion generation], in Aorta (PMID 23551926)
- Metformin inhibits the reaction [[[Streptozocin co-treated with Dietary Fats] affects superoxide anion generation] which results in increased abundance of Superoxides], in Arcuate Nucleus of Hypothalamus (PMID 35085591)
- Metformin inhibits the reaction [[[Streptozocin co-treated with Dietary Fats] affects superoxide anion generation] which results in increased abundance of Superoxides], in Paraventricular Hypothalamic Nucleus (PMID 35085591)
- [Resveratrol co-treated with Fish Oils] inhibits the reaction [Dietary Fats results in increased superoxide anion generation], in Aorta (PMID 23551926)
- [Resveratrol co-treated with Fish Oils] inhibits the reaction [Dietary Fats results in increased superoxide anion generation], in Myocardium (PMID 23551926)
- Resveratrol inhibits the reaction [Dietary Fats results in increased superoxide anion generation], in Myocardium (PMID 23551926)
- Resveratrol inhibits the reaction [Dietary Fats results in increased superoxide anion generation], in Aorta (PMID 23551926)
- [Streptozocin co-treated with Dietary Fats] affects superoxide anion generation, in Arcuate Nucleus of Hypothalamus (PMID 35085591)
- [Streptozocin co-treated with Dietary Fats] affects superoxide anion generation, in Paraventricular Hypothalamic Nucleus (PMID 35085591)
- [[Streptozocin co-treated with Dietary Fats] affects superoxide anion generation] which results in increased abundance of Superoxides, in Arcuate Nucleus of Hypothalamus (PMID 35085591)
- [[Streptozocin co-treated with Dietary Fats] affects superoxide anion generation] which results in increased abundance of Superoxides, in Paraventricular Hypothalamic Nucleus (PMID 35085591)
- 6-chloro-2,3,4,9-tetrahydro-1H-carbazole-1-carboxamide inhibits the reaction [Dietary Fats results in decreased superoxide dismutase activity], in Kidney (PMID 31981641)
- angelicae sinensis extract inhibits the reaction [Dietary Fats results in decreased superoxide dismutase activity], in Liver, Mitochondria (PMID 36989710)
- argan oil inhibits the reaction [Dietary Fats results in decreased superoxide dismutase activity], in Plasma (PMID 25694362)
- Berberine affects the reaction [[Streptozocin co-treated with Dietary Carbohydrates co-treated with Dietary Fats] affects superoxide dismutase activity], in Serum (PMID 20828602)
- Berberine affects the reaction [[Streptozocin co-treated with Dietary Carbohydrates co-treated with Dietary Fats] affects superoxide dismutase activity], in Liver (PMID 20828602)
- bisacurone inhibits the reaction [[Dietary Sugars co-treated with Dietary Fats co-treated with Streptozocin] results in decreased superoxide dismutase activity], in Kidney (PMID 36510688)
- bisphenol A inhibits the reaction [Dietary Fats results in decreased superoxide dismutase activity], in Leydig Cells (PMID 24472609)
- bisphenol A promotes the reaction [Dietary Fats results in decreased superoxide dismutase activity], in Liver (PMID 25112833)
- diaoxinxuekang inhibits the reaction [Dietary Fats results in decreased superoxide dismutase activity], in Liver (PMID 37648050)
- [Dietary Fats co-treated with Streptozocin co-treated with Plant Extracts] affects superoxide dismutase activity, in Liver (PMID 21439094)
- [Dietary Fats co-treated with Streptozocin] results in decreased superoxide dismutase activity, in Kidney (PMID 24877639)
- [Dietary Fats co-treated with Streptozocin] results in decreased superoxide dismutase activity, in Erythrocytes (PMID 36169646)
- [Dietary Fats co-treated with Sucrose] results in decreased superoxide dismutase activity, in Kidney (PMID 39986364)
- Dietary Fats promotes the reaction [bisphenol A results in decreased superoxide dismutase activity], in Liver (PMID 25112833)
- Dietary Fats promotes the reaction [Permethrin results in decreased superoxide dismutase activity], in Heart (PMID 34224971)
- Dietary Fats results in decreased superoxide dismutase activity, in Liver (PMID 25087745, 25112833, 37648050)
- Dietary Fats results in decreased superoxide dismutase activity, in Myocardium (PMID 23551926)
- Dietary Fats results in decreased superoxide dismutase activity, in Aorta (PMID 23551926)
- Dietary Fats results in decreased superoxide dismutase activity, in Leydig Cells (PMID 24472609)
- Dietary Fats results in decreased superoxide dismutase activity, in Kidney (PMID 25025298, 29441829, 31981641)
- Dietary Fats results in decreased superoxide dismutase activity, in Plasma (PMID 25694362)
- Dietary Fats results in decreased superoxide dismutase activity, in Heart (PMID 34224971)
- Dietary Fats results in decreased superoxide dismutase activity, in Liver, Mitochondria (PMID 36989710)
- [Dietary Sugars co-treated with Dietary Fats co-treated with Streptozocin] results in decreased superoxide dismutase activity, in Kidney (PMID 36510688)
- Diosgenin inhibits the reaction [[Streptozocin co-treated with Dietary Fats] results in decreased superoxide dismutase activity], in Heart (PMID 24001619)
- Diosgenin inhibits the reaction [[Streptozocin co-treated with Dietary Fats] results in decreased superoxide dismutase activity], in Liver (PMID 24001619)
- Ellagic Acid inhibits the reaction [[Dietary Fats co-treated with Streptozocin] results in decreased superoxide dismutase activity], in Kidney (PMID 24877639)
- Ficusin inhibits the reaction [[Streptozocin co-treated with Dietary Fats] results in decreased superoxide dismutase activity], in Liver (PMID 27350165)
- [Fish Oils co-treated with Resveratrol] inhibits the reaction [Dietary Fats results in decreased superoxide dismutase activity], in Myocardium (PMID 23551926)
- [Fish Oils co-treated with Resveratrol] inhibits the reaction [Dietary Fats results in decreased superoxide dismutase activity], in Aorta (PMID 23551926)
- Fish Oils inhibits the reaction [Dietary Fats results in decreased superoxide dismutase activity], in Myocardium (PMID 23551926)
- Fish Oils inhibits the reaction [Dietary Fats results in decreased superoxide dismutase activity], in Aorta (PMID 23551926)
- Gallic Acid inhibits the reaction [[Streptozocin co-treated with Dietary Fats] results in decreased superoxide dismutase activity], in Kidney (PMID 26341651)
- gamma-sitosterol inhibits the reaction [[Dietary Fats co-treated with Sucrose] results in decreased superoxide dismutase activity], in Kidney (PMID 39986364)
- Glyburide inhibits the reaction [[Dietary Sugars co-treated with Dietary Fats co-treated with Streptozocin] results in decreased superoxide dismutase activity], in Kidney (PMID 36510688)
- Metformin inhibits the reaction [[Dietary Fats co-treated with Sucrose] results in decreased superoxide dismutase activity], in Kidney (PMID 39986364)
- Metformin inhibits the reaction [[Streptozocin co-treated with Dietary Fats] results in decreased superoxide dismutase activity], in Liver (PMID 24001619)
- Metformin inhibits the reaction [[Streptozocin co-treated with Dietary Fats] results in decreased superoxide dismutase activity], in Heart (PMID 24001619)
- morin analog inhibits the reaction [[Streptozocin co-treated with Dietary Fats] results in decreased superoxide dismutase activity], in Serum (PMID 24854284)
- nerolidol inhibits the reaction [[Dietary Fats co-treated with Streptozocin] results in decreased superoxide dismutase activity], in Erythrocytes (PMID 36169646)
- Orlistat inhibits the reaction [Dietary Fats results in decreased superoxide dismutase activity], in Liver (PMID 25087745)
- Permethrin promotes the reaction [Dietary Fats results in decreased superoxide dismutase activity], in Heart (PMID 34224971)
- Phosphocreatine inhibits the reaction [Dietary Fats results in decreased superoxide dismutase activity], in Liver (PMID 37648050)
- Pioglitazone inhibits the reaction [[Streptozocin co-treated with Dietary Fats] results in decreased superoxide dismutase activity], in Heart (PMID 24001619)
- Pioglitazone inhibits the reaction [[Streptozocin co-treated with Dietary Fats] results in decreased superoxide dismutase activity], in Liver (PMID 24001619, 27350165)
- piperine inhibits the reaction [Dietary Fats results in decreased superoxide dismutase activity], in Liver (PMID 25087745)
- Resveratrol inhibits the reaction [Dietary Fats results in decreased superoxide dismutase activity], in Myocardium (PMID 23551926)
- Resveratrol inhibits the reaction [Dietary Fats results in decreased superoxide dismutase activity], in Aorta (PMID 23551926)
- Resveratrol inhibits the reaction [Dietary Fats results in decreased superoxide dismutase activity], in Serum (PMID 25025298)
- Rosiglitazone affects the reaction [[Streptozocin co-treated with Dietary Carbohydrates co-treated with Dietary Fats] affects superoxide dismutase activity], in Liver (PMID 20828602)
- Rosiglitazone affects the reaction [[Streptozocin co-treated with Dietary Carbohydrates co-treated with Dietary Fats] affects superoxide dismutase activity], in Serum (PMID 20828602)
- Rosiglitazone inhibits the reaction [Dietary Fats results in decreased superoxide dismutase activity], in Kidney (PMID 29441829)
- Rosiglitazone promotes the reaction [Streptozocin inhibits the reaction [Dietary Fats results in decreased superoxide dismutase activity]], in Kidney (PMID 29441829)
- [Streptozocin co-treated with Dietary Carbohydrates co-treated with Dietary Fats] affects superoxide dismutase activity, in Serum (PMID 20828602)
- [Streptozocin co-treated with Dietary Carbohydrates co-treated with Dietary Fats] affects superoxide dismutase activity, in Liver (PMID 20828602)
- [Streptozocin co-treated with Dietary Fats] results in decreased superoxide dismutase activity, in Heart (PMID 24001619)
- [Streptozocin co-treated with Dietary Fats] results in decreased superoxide dismutase activity, in Liver (PMID 24001619, 27350165)
- [Streptozocin co-treated with Dietary Fats] results in decreased superoxide dismutase activity, in Serum (PMID 24854284)
- [Streptozocin co-treated with Dietary Fats] results in decreased superoxide dismutase activity, in Kidney (PMID 26341651)
- Streptozocin inhibits the reaction [Dietary Fats results in decreased superoxide dismutase activity], in Kidney (PMID 29441829)
- Zinc Compounds inhibits the reaction [[Streptozocin co-treated with Dietary Fats] results in decreased superoxide dismutase activity], in Serum (PMID 24854284)
- Dietary Fats affects testosterone biosynthetic process, in Serum (PMID 39265715)
- [Dietary Fats affects testosterone biosynthetic process] which results in increased abundance of Testosterone, in Serum (PMID 39265715)
- Dietary Fats promotes the reaction [2,2',4,4'-tetrabromodiphenyl ether results in decreased testosterone biosynthetic process], in Serum (PMID 28300557)
- Dietary Fats results in decreased testosterone biosynthetic process, in Serum (PMID 28300557)
- Finasteride inhibits the reaction [[Dietary Fats affects testosterone biosynthetic process] which results in increased abundance of Testosterone], in Serum (PMID 39265715)
- Dietary Fats results in decreased tissue morphogenesis, in Seminiferous Tubules (PMID 32450208)
- Orlistat inhibits the reaction [Dietary Fats results in decreased tissue morphogenesis], in Seminiferous Tubules (PMID 32450208)
- Dietary Fats results in increased transepithelial transport, in Intestines (PMID 27648135)
- Dietary Fats affects tricarboxylic acid cycle, in Liver, Mitochondria (PMID 22464149)
- Dietary Fats promotes the reaction [Valproic Acid results in decreased tricarboxylic acid cycle], in Liver (PMID 24442146)
- Thioctic Acid inhibits the reaction [Dietary Fats affects tricarboxylic acid cycle], in Liver, Mitochondria (PMID 22464149)
- allyl isothiocyanate inhibits the reaction [Dietary Fats results in increased triglyceride biosynthetic process], in Serum (PMID 30927557)
- allyl isothiocyanate inhibits the reaction [Streptozocin promotes the reaction [Dietary Fats results in increased triglyceride biosynthetic process]], in Serum (PMID 30927557)
- Bezafibrate inhibits the reaction [Dietary Fats results in increased triglyceride biosynthetic process], in Serum (PMID 26190035)
- Biological Products inhibits the reaction [[Dietary Fats co-treated with Sucrose] results in increased triglyceride biosynthetic process], in Serum (PMID 31175915)
- Butyric Acid inhibits the reaction [[Dietary Fats co-treated with Streptozocin] results in increased triglyceride biosynthetic process], in Serum (PMID 27270450)
- caryophyllene inhibits the reaction [[Dietary Fats co-treated with Fructose] results in increased triglyceride biosynthetic process], in Serum (PMID 30343038)
- [Chitosan co-treated with Fish Oils] promotes the reaction [Dietary Fats results in decreased triglyceride biosynthetic process], in Plasma (PMID 28987369)
- Chitosan inhibits the reaction [Dietary Fats results in decreased triglyceride biosynthetic process], in Liver (PMID 28987369)
- Cholecalciferol inhibits the reaction [Dietary Fats results in increased triglyceride biosynthetic process], in Serum (PMID 29653100)
- [Choline co-treated with Betaine co-treated with Vitamin B 12 co-treated with Folic Acid] inhibits the reaction [[Dietary Fats co-treated with Dietary Sucrose] results in increased triglyceride biosynthetic process], in Liver (PMID 22648174)
- [Dietary Carbohydrates co-treated with Dietary Fats] results in increased triglyceride biosynthetic process, in Plasma (PMID 22535755)
- [Dietary Fats co-treated with Dietary Sucrose] results in increased triglyceride biosynthetic process, in Liver (PMID 22648174)
- [Dietary Fats co-treated with Fructose] results in increased triglyceride biosynthetic process, in Serum (PMID 30343038)
- [Dietary Fats co-treated with Streptozocin] results in increased triglyceride biosynthetic process, in Serum (PMID 27270450, 27488359, 31100278)
- [Dietary Fats co-treated with Streptozocin] results in increased triglyceride biosynthetic process, in Plasma (PMID 29614383)
- [Dietary Fats co-treated with Sucrose] results in increased triglyceride biosynthetic process, in Serum (PMID 31175915)
- Dietary Fats results in decreased triglyceride biosynthetic process, in Plasma (PMID 28987369)
- Dietary Fats results in decreased triglyceride biosynthetic process, in Liver (PMID 28987369)
- Dietary Fats results in increased triglyceride biosynthetic process, in Plasma (PMID 22292039)
- Dietary Fats results in increased triglyceride biosynthetic process, in Liver (PMID 22292039, 23365609, 26055348)
- Dietary Fats results in increased triglyceride biosynthetic process, in Serum (PMID 25025298, 26055348, 26190035)
- Fenofibrate inhibits the reaction [Dietary Fats results in increased triglyceride biosynthetic process], in Plasma (PMID 22292039)
- Ficusin inhibits the reaction [[Streptozocin co-treated with Dietary Fats] results in increased triglyceride biosynthetic process], in Plasma (PMID 27350165)
- [Fish Oils co-treated with Chitosan] inhibits the reaction [Dietary Fats results in decreased triglyceride biosynthetic process], in Liver (PMID 28987369)
- Fish Oils inhibits the reaction [Dietary Fats results in decreased triglyceride biosynthetic process], in Liver (PMID 28987369)
- Fish Oils promotes the reaction [Dietary Fats results in decreased triglyceride biosynthetic process], in Plasma (PMID 28987369)
- Fluvastatin inhibits the reaction [Dietary Fats results in increased triglyceride biosynthetic process], in Liver (PMID 27369808)
- Fungal Polysaccharides inhibits the reaction [[Dietary Fats co-treated with Streptozocin] results in increased triglyceride biosynthetic process], in Serum (PMID 31100278)
- [[gluconic acid results in increased abundance of Magnesium] co-treated with [Sodium Selenite results in increased abundance of Selenium]] inhibits the reaction [Dietary Fats results in increased triglyceride biosynthetic process], in Serum (PMID 30031400)
- iodopravadoline inhibits the reaction [caryophyllene inhibits the reaction [[Dietary Fats co-treated with Fructose] results in increased triglyceride biosynthetic process]], in Serum (PMID 30343038)
- mangiferin inhibits the reaction [Dietary Fats results in increased triglyceride biosynthetic process], in Plasma (PMID 22292039)
- Metformin inhibits the reaction [[Dietary Fats co-treated with Streptozocin] results in increased triglyceride biosynthetic process], in Serum (PMID 27270450)
- Pioglitazone inhibits the reaction [[Dietary Fats co-treated with Fructose] results in increased triglyceride biosynthetic process], in Serum (PMID 30343038)
- Pioglitazone inhibits the reaction [[Streptozocin co-treated with Dietary Fats] results in increased triglyceride biosynthetic process], in Plasma (PMID 27350165)
- Plant Extracts inhibits the reaction [[Dietary Fats co-treated with Streptozocin] results in increased triglyceride biosynthetic process], in Plasma (PMID 29614383)
- Plant Extracts inhibits the reaction [Dietary Fats results in increased triglyceride biosynthetic process], in Liver (PMID 23365609)
- quercetin 3-O-glucuronide inhibits the reaction [Dietary Fats results in increased triglyceride biosynthetic process], in Serum (PMID 26190035)
- Quercetin promotes the reaction [[Dietary Carbohydrates co-treated with Dietary Fats] results in increased triglyceride biosynthetic process], in Plasma (PMID 22535755)
- Resveratrol inhibits the reaction [Dietary Fats results in increased triglyceride biosynthetic process], in Serum (PMID 25025298, 26055348)
- Resveratrol inhibits the reaction [Dietary Fats results in increased triglyceride biosynthetic process], in Liver (PMID 26055348)
- Silymarin inhibits the reaction [[Dietary Fats co-treated with Sucrose] results in increased triglyceride biosynthetic process], in Serum (PMID 31175915)
- [Streptozocin co-treated with Dietary Fats] results in increased triglyceride biosynthetic process, in Plasma (PMID 27350165)
- Streptozocin promotes the reaction [Dietary Fats results in increased triglyceride biosynthetic process], in Serum (PMID 30927557)
- Warfarin inhibits the reaction [[Dietary Fats co-treated with Streptozocin] results in increased triglyceride biosynthetic process], in Serum (PMID 27488359)
- [[[Air Pollutants results in increased abundance of Ozone] which co-treated with Dietary Fats] affects triglyceride homeostasis] which results in increased abundance of Triglycerides, in Serum (PMID 36412511)
- Carnitine inhibits the reaction [[Dietary Fats co-treated with Fructose] results in decreased triglyceride homeostasis], in Blood (PMID 30256492)
- Carnitine inhibits the reaction [[[Dietary Fats co-treated with Fructose] results in decreased triglyceride homeostasis] which results in increased abundance of Triglycerides], in Blood (PMID 30256492)
- [Dietary Fats co-treated with Ethanol] results in decreased triglyceride homeostasis, in Serum (PMID 30372842)
- [[Dietary Fats co-treated with Ethanol] results in decreased triglyceride homeostasis] which results in increased abundance of Triglycerides, in Serum (PMID 30372842)
- [Dietary Fats co-treated with Fructose] results in decreased triglyceride homeostasis, in Blood (PMID 30256492)
- [[Dietary Fats co-treated with Fructose] results in decreased triglyceride homeostasis] which results in increased abundance of Triglycerides, in Blood (PMID 30256492)
- [Dietary Fats co-treated with Streptozocin co-treated with Carbamazepine] results in decreased triglyceride homeostasis, in Blood (PMID 35786680)
- [[Dietary Fats co-treated with Streptozocin co-treated with Carbamazepine] results in decreased triglyceride homeostasis] which results in decreased abundance of Triglycerides, in Blood (PMID 35786680)
- Dietary Fats inhibits the reaction [Dichlorodiphenyl Dichloroethylene results in decreased triglyceride homeostasis], in Serum (PMID 31022254)
- Dietary Fats inhibits the reaction [[Dichlorodiphenyl Dichloroethylene results in decreased triglyceride homeostasis] which results in decreased abundance of Triglycerides], in Serum (PMID 31022254)
- Dietary Fats promotes the reaction [2,2',4,4'-tetrabromodiphenyl ether results in decreased triglyceride homeostasis], in Serum (PMID 28300557)
- Dietary Fats promotes the reaction [[2,2',4,4'-tetrabromodiphenyl ether results in decreased triglyceride homeostasis] which results in increased abundance of Triglycerides], in Serum (PMID 28300557)
- Dietary Fats results in decreased triglyceride homeostasis, in Liver (PMID 27171397, 30643537)
- Dietary Fats results in decreased triglyceride homeostasis, in Serum (PMID 27171397, 28300557, 30372842)
- Dietary Fats results in decreased triglyceride homeostasis, in Plasma (PMID 27551045)
- [Dietary Fats results in decreased triglyceride homeostasis] which results in increased abundance of Triglycerides, in Liver (PMID 27171397, 30643537)
- [Dietary Fats results in decreased triglyceride homeostasis] which results in increased abundance of Triglycerides, in Serum (PMID 27171397, 28300557, 30372842)
- [Dietary Fats results in decreased triglyceride homeostasis] which results in increased abundance of Triglycerides, in Plasma (PMID 27551045, 28946194)
- esculetin inhibits the reaction [Dietary Fats results in decreased triglyceride homeostasis], in Plasma (PMID 28946194)
- esculetin inhibits the reaction [[Dietary Fats results in decreased triglyceride homeostasis] which results in increased abundance of Triglycerides], in Plasma (PMID 28946194)
- esculetin inhibits the reaction [[Streptozocin co-treated with Dietary Fats] results in decreased triglyceride homeostasis], in Plasma (PMID 28946194)
- esculetin inhibits the reaction [[[Streptozocin co-treated with Dietary Fats] results in decreased triglyceride homeostasis] which results in increased abundance of Triglycerides], in Plasma (PMID 28946194)
- Fatty Acids, Omega-3 inhibits the reaction [[Dietary Fats co-treated with Fructose] results in decreased triglyceride homeostasis], in Blood (PMID 30256492)
- Fatty Acids, Omega-3 inhibits the reaction [[[Dietary Fats co-treated with Fructose] results in decreased triglyceride homeostasis] which results in increased abundance of Triglycerides], in Blood (PMID 30256492)
- Genistein inhibits the reaction [Dietary Fats results in decreased triglyceride homeostasis], in Liver (PMID 27171397)
